Candidate Homo sapiens genes, from OCR of the figure and alias matching: NOD2, GC, IL16, IRF4

Caption: Tissue‐specific function of Blimp‐1 expression in dendritic cells. In peripheral lymphoid organs, Blimp‐1 expression in cDCs regulates follicular helper T (Tfh) cell expansion and antigenic specificity. Together with Irf4, Blimp‐1 regulates peptides which are presented on major histocompatibility class II (MHC II) through the expression of Cathepsin S. Blimp‐1 expression also negatively regulates IL‐6 which is required for Tfh cell differentiation. Therefore, low levels of Blimp‐1 in DCs lead to an increase in Tfh cell differentiation, and autoreactive B cell activation in germinal centers. Blimp‐1 expression is also necessary in tissue‐resident DCs. Absence of Blimp‐1 in intestinal DCs leads to a hyperactivation of the NOD2 signal pathway. This abnormal response generates increased IL‐1β and IL‐6 production, and subsequently induces increased matrix metalloproteinases (MMPs) from neighboring tissue macrophages. DC, dendritic cell; IL‐6, interleukin‐6.
Paper: SLE‐associated risk factors affect DC function. Myoungsun Son, et al. Immunol Rev. 2016 Jan;269(1):100-117. PMC4685736, F1
Pathway figure: Tissue‐specific function of Blimp‐1 expression in dendritic cells
